Caption: Schematic diagram showing melatonin/dopamine-mediated circadian clock pathway in the fish retina. Previous work has shown that a circadian clock in the retina increases melatonin synthesis and release during the night, which inhibits the release of dopamine from dopaminergic amacrine cells sufficiently so that D4Rs on photoreceptor cells are not activated. In contrast, the retinal clock decreases melatonin in the day, which enhances dopamine release, resulting in volume diffusion of dopamine throughout the retina and activation of D4Rs on rods and cones. This decreases intracellular cAMP and PKA activity levels in photoreceptors, which lowers the conductance of rod-cone gap junctions so that rod input to cones and cHCs is reduced.
Paper: A Circadian Clock in the Retina Regulates Rod-Cone Gap Junction Coupling and Neuronal Light Responses via Activation of Adenosine A2A Receptors. Jiexin Cao, et al. Front Cell Neurosci. 2020;14:605067. PMC7835330, F2
Pathway figure: Schematic diagram showing melatonin/dopamine-mediated circadian clock pathway in the fish retina
